Curated chemical-gene interactions, Comparative Toxicogenomics Database
Organism: Alligator mississippiensis

The compound results in increased expression of mRNA:
- THRA, THRB (PMID 23112079)

Compound: Thyroxine (MeSH D013974)
